Glutamate Metabolism in Mycobacterium tuberculosis H37Rv
Subsystem of OptFlux repository model iNJ661m, a genome-scale metabolic model of Mycobacterium tuberculosis H37Rv. It holds 17 reactions and 22 genes.

1. arginine decarboxylase, EC 4.1.1.19
   L-Arginine + H → Agmatine + CO2  (cytoplasm)
   Genes: Rv2531c

2. agmatinase, EC 3.5.3.11
   Agmatine + H2O → Putrescine + Urea  (cytoplasm)

3. glutamate racemase, EC 5.1.1.3
   D-Glutamate ⇌ L-Glutamate  (cytoplasm)
   Genes: murI [Rv1338]

4. aspartate transaminase, EC 2.6.1.1
   2-Oxoglutarate + L-Aspartate ⇌ L-Glutamate + Oxaloacetate  (cytoplasm)
   Genes: aspB [Rv3565] or aspC [Rv0337c]

5. Glutamine fructose 6 phosphate transaminase
   D-Fructose-6-phosphate + L-Glutamine ⇌ D-Glucosamine-6-phosphate + L-Glutamate  (cytoplasm)
   Genes: glmS [Rv3436c]

6. glutamine synthetase, EC 6.3.1.2
   ATP + L-Glutamate + Ammonium → ADP + L-Glutamine + H + Phosphate  (cytoplasm)
   Genes: glnA3 [Rv1878] and glnA1 [Rv2220] and glnA2 [Rv2222c] and glnA4 [Rv2860c]

7. glutamate synthase NADPH, EC 1.4.1.13
   2-Oxoglutarate + L-Glutamine + H + Nicotinamide-adenine-dinucleotide-phosphate-reduced → 2 L-Glutamate + Nicotinamide-adenine-dinucleotide-phosphate  (cytoplasm)
   Genes: gltD [Rv3858c] and gltB [Rv3859c]

8. gamma glutamylcysteine synthetase, EC 6.3.2.2
   ATP + L-Cysteine + L-Glutamate → ADP + gamma-L-Glutamyl-L-cysteine + H + Phosphate  (cytoplasm)
   Genes: gshA [Rv3704c]

9. Glutamate Decarboxylase, EC 4.1.1.15
   L-Glutamate + H → 4-Aminobutanoate + CO2  (cytoplasm)
   Genes: gadB [Rv3432c]

10. 4 aminobutyrate transaminase, EC 2.6.1.19
   4-Aminobutanoate + 2-Oxoglutarate → L-Glutamate + Succinic-semialdehyde  (cytoplasm)
   Genes: gabT [Rv2589] or lat [Rv3290c]

11. glutamate dehydrogenase NAD
   L-Glutamate + H2O + Nicotinamide-adenine-dinucleotide ⇌ 2-Oxoglutarate + H + Nicotinamide-adenine-dinucleotide-reduced + Ammonium  (cytoplasm)
   Genes: gdh [Rv2476c]

12. 5 Oxoproline amidohydrolase ATP hydrolysing, EC 3.5.2.9
   5-Oxoproline + ATP + 2 H2O ⇌ ADP + L-Glutamate + H + Phosphate  (cytoplasm)
   Genes: oplA [Rv0266c]

13. succinate semialdehyde dehydrogenase NAD, EC 1.2.1.16, 1.2.1.24
   H2O + Nicotinamide-adenine-dinucleotide + Succinic-semialdehyde → 2 H + Nicotinamide-adenine-dinucleotide-reduced + Succinate  (cytoplasm)
   Genes: gabD1 [Rv0234c] and gabD2 [Rv1731]

14. succinate semialdehyde dehydrogenase NADP, EC 1.2.1.16, 1.2.1.79
   H2O + Nicotinamide-adenine-dinucleotide-phosphate + Succinic-semialdehyde → 2 H + Nicotinamide-adenine-dinucleotide-phosphate-reduced + Succinate  (cytoplasm)
   Genes: gabD1 [Rv0234c] or gabD2 [Rv1731] or (gabD1 [Rv0234c] and gabD2 [Rv1731])

15. glutathione oxidoreductase, EC 1.8.1.7
   Oxidized-glutathione + H + Nicotinamide-adenine-dinucleotide-phosphate-reduced ⇌ 2 Reduced-glutathione + Nicotinamide-adenine-dinucleotide-phosphate  (cytoplasm)
   Genes: mtr [Rv2855]

16. NAD synthase glutamine hydrolysing, EC 6.3.5.1
   ATP + Deamino-NAD + L-Glutamine + H2O → AMP + L-Glutamate + H + Nicotinamide-adenine-dinucleotide + Diphosphate  (cytoplasm)
   Genes: nadE [Rv2438c]

17. 1 pyrroline 5 carboxylate dehydrogenase, EC 1.2.1.88, 1.5.1.12
   1-Pyrroline-5-carboxylate + 2 H2O + Nicotinamide-adenine-dinucleotide → L-Glutamate + H + Nicotinamide-adenine-dinucleotide-reduced  (cytoplasm)
   Genes: rocA [Rv1187] or rocA [Rv1187] or rocA [Rv1187] or rocA [Rv1187]